CCNJL (Homo sapiens): relations recorded in Comparative Toxicogenomics Database

CCNJL is affected by 17beta-estradiol [PMID 22217510]; 2,2',5,5'-tetrachlorobiphenyl [PMID 36804509]; 2,3,7,8-tetrachlorodibenzodioxine [PMID 20106945, 21632981]; 5-fluorouracil [PMID 16584549]; Arsenic [PMID 32525701]; N(alpha)-methyl-L-tryptophan [PMID 31054353]; acrolein [PMID 32699268]; all-trans-retinoic acid [PMID 33167477]; alpha-pinene [PMID 32699268]; benzo[a]pyrene [PMID 27901495]; bisphenol A [PMID 31601247]; copper(II) sulfate [PMID 19549813]; cyclosporin A [PMID 20106945, 25562108]; doxorubicin [PMID 29803840, 36227756]; fulvestrant [PMID 31601247]; iron dichloride [PMID 35984750]; lead(0) [PMID 28903495]; leflunomide [PMID 28988120]; menadione [PMID 20044591]; norethisterone acetate [PMID 22217510]; ozone [PMID 32699268]; paracetamol [PMID 29067470]; sodium arsenite [PMID 34032870]; sulforaphane [PMID 26833863]; sunitinib [PMID 31533062].
CCNJL is affected by temozolomide [PMID 31758290]; valproic acid [PMID 25979313]; volatile organic compound [PMID 32699268].